A KEGG reference pathway (all organisms)

Orthologs on the map:
* allophycocyanin alpha subunit (apcA, K02092)
* allophycocyanin beta subunit (apcB, K02093)
* phycobilisome core linker protein (apcC, K02094)
* allophycocyanin-B (apcD, K02095)
* phycobilisome core-membrane linker protein (apcE, K02096)
* phycobilisome core component (apcF, K02097)
* phycocyanin alpha chain (cpcA, K02284)
* phycocyanin beta chain (cpcB, K02285)
* phycocyanin-associated rod linker protein (cpcC, K02286)
* phycocyanin-associated, rod (cpcD, K02287)
* phycocyanobilin lyase subunit alpha (cpcE, K02288) [EC 4.4.1.32]
* phycocyanobilin lyase subunit beta (cpcF, K02289) [EC 4.4.1.32]
* phycobilisome rod-core linker protein (cpcG, K02290)
* phycoerythrocyanin alpha chain (pecA, K02628)
* phycoerythrocyanin beta chain (pecB, K02629)
* phycoerythrocyanin-associated rod linker protein (pecC, K02630)
* phycoerythrocyanin alpha-cysteine-84 phycoviolobilin lyase/isomerase subunit PecE (pecE, K02631) [EC 4.4.1.31]
* phycoerythrocyanin alpha-cysteine-84 phycoviolobilin lyase/isomerase subunit PecF (pecF, K02632) [EC 4.4.1.31]
* phycoerythrin alpha chain (cpeA, mpeA, K05376)
* phycoerythrin beta chain (cpeB, mpeB, K05377)
* phycoerythrin-associated linker protein (cpeC, mpeC, K05378)
* phycoerythrin-associated linker protein (cpeD, mpeD, K05379)
* phycoerythrin-associated linker protein (cpeE, K05380)
* phycoerythrin-associated linker protein (cpeR, K05381)
* phycoerythrin-associated linker protein (cpeS, K05382)
* CpeT protein (cpeT, K05383)
* bilin biosynthesis protein (cpeU, mpeU, K05384)
* bilin biosynthesis protein (cpeY, K05385)
* bilin biosynthesis protein (cpeZ, K05386)
* light-harvesting complex I chlorophyll a/b binding protein 1 (LHCA1, K08907)
* light-harvesting complex I chlorophyll a/b binding protein 2 (LHCA2, K08908)
* light-harvesting complex I chlorophyll a/b binding protein 3 (LHCA3, K08909)
* light-harvesting complex I chlorophyll a/b binding protein 4 (LHCA4, K08910)
* light-harvesting complex I chlorophyll a/b binding protein 5 (LHCA5, K08911)
* light-harvesting complex II chlorophyll a/b binding protein 1 (LHCB1, K08912)
* light-harvesting complex II chlorophyll a/b binding protein 2 (LHCB2, K08913)
* light-harvesting complex II chlorophyll a/b binding protein 3 (LHCB3, K08914)
* light-harvesting complex II chlorophyll a/b binding protein 4 (LHCB4, K08915)
* light-harvesting complex II chlorophyll a/b binding protein 5 (LHCB5, K08916)
* light-harvesting complex II chlorophyll a/b binding protein 6 (LHCB6, K08917)
* light-harvesting complex II chlorophyll a/b binding protein 7 (LHCB7, K14172)
* R-phycocyanin alpha-cysteine-84 phycourobilin lyase/isomerase (rpcG, K20713) [EC 4.4.1.33]

This pathway is Photosynthesis - antenna proteins.
KEGG reference pathway map00196
Class: Metabolism > Energy metabolism

The chlorophyll-binding subunits of photosystems I and II are internal antenna light-harvesting proteins of oxygenic photosynthesis. The antenna proteins that exist in phycobilisomes in cyanobacteria and light-harvesting chlorophyll protein complexes in green plants act as peripheral antenna systems, enabling more efficient absorption of light energy.

Related pathways:
* Photosynthesis (map00195)

References:
* Nield J et al. 3D map of the plant photosystem II supercomplex obtained by cryoelectron microscopy and single particle analysis. Nat Struct Biol 7:44-7 (2000) doi:10.1038/71242
* Sener MK et al. Comparison of the light-harvesting networks of plant and cyanobacterial photosystem I. Biophys J 89:1630-42 (2005) doi:10.1529/biophysj.105.066464
* Ben-Shem A et al. Crystal structure of plant photosystem I. Nature 426:630-5 (2003) doi:10.1038/nature02200
* Jolley C et al. Structure of plant photosystem I revealed by theoretical modeling. J Biol Chem 280:33627-36 (2005) doi:10.1074/jbc.M500937200
* Ihalainen JA et al. Excitation energy trapping in photosystem I complexes depleted in Lhca1 and Lhca4. FEBS Lett 579:4787-91 (2005) doi:10.1016/j.febslet.2005.06.091
* Melkozernov AN et al. Light harvesting in photosystem I supercomplexes. Biochemistry 45:331-45 (2006) doi:10.1021/bi051932o
* PubMed ids linked to this entry: 10625426, 14668855, 15955818, 15994896, 16098971, 16401064
